Epha1: innate immunity interactions
Curated in InnateDB. Organism: Mus musculus.

- Stat4 interacts with Epha1 (transcriptional regulation; Epha1 dna). chromatin immunoprecipitation array, CD4-positive helper T cell, PMID 19710469